Compound: 4alpha,10beta-Diacetoxy-2alpha-benzoyloxy-5beta,20-epoxytax-11-en-1beta,7beta,9alpha,13alpha-tetraol
KEGG compound C23277

Properties:
* Formula: C31H40O11
* Exact mass: 588.2571
* Mol weight: 588.64

Reactions:
* 4alpha,7beta,10beta-Triacetoxy-2alpha-benzoyloxy-5beta,20-epoxytax-11-en-1beta,9alpha,13alpha-triol <=> 4alpha,10beta-Diacetoxy-2alpha-benzoyloxy-5beta,20-epoxytax-11-en-1beta,7beta,9alpha,13alpha-tetraol (R13842)
* 4alpha,10beta-Diacetoxy-2alpha-benzoyloxy-5beta,20-epoxytax-11-en-1beta,7beta,9alpha,13alpha-tetraol + 2-Oxoglutarate + Oxygen <=> Baccatin III + Succinate + CO2 + H2O (R13843)
